# Module M110: fatty acid biosynthetic process

Organism: Bacillus subtilis subsp. subtilis str. 168
Source: Abasy Atlas
Method: natural decomposition of the regulatory network into locally independent modules

Genes:
- des: fatty acid desaturase
- desR: transcriptional regulatory protein DesR

Enriched processes: fatty acid biosynthetic process (GO:0006633, q = 5.0e-02)
